Inhbb (MGI:MGI:96571)
Organism: Mus musculus
Type: Gene Ontology causal activity model

Annotated activities:
- Inhbb acts causally upstream of or within oocyte development (occurs in ovary; results in development of primary oocyte) [PMID 20454446]
- Inhbb acts causally upstream of or within negative regulation of insulin secretion [PMID 18480258]
- Inhbb acts causally upstream of or within positive regulation of apoptotic signaling pathway [PMID 20454446]
Other statements:
- Inhbb (located in cell periphery) [PMID 8133077]
- Inhbb (located in perinuclear region of cytoplasm) [PMID 8133077]